Complex: Integrator complex
Organism: Homo sapiens
Source: CORUM
Purification: coimmunoprecipitation; molecular sieving
Reference: PMID 16239144
The Intergrator complex is involved in the small nuclear RNAs (snRNA) U1 and U2 transcription and in their 3' box-dependent processing. The Integrator complex is recruited to the U1 and U2 snRNA genes and mediates the snRNAs 3' cleavage.
Functions: nucleus; RNA processing

Subunits (12):
- INTS1 (integrator complex subunit 1): Integrator complex subunit 1
- INTS10 (integrator complex subunit 10): Integrator complex subunit 10
- INTS11 (integrator complex subunit 11): Integrator complex subunit 11
- INTS12 (integrator complex subunit 12): Integrator complex subunit 12
- INTS2 (integrator complex subunit 2): Integrator complex subunit 2
- INTS3 (integrator complex subunit 3): Integrator complex subunit 3
- INTS4 (integrator complex subunit 4): Integrator complex subunit 4
- INTS5 (integrator complex subunit 5): Integrator complex subunit 5
- INTS6 (integrator complex subunit 6): Integrator complex subunit 6
- INTS7 (integrator complex subunit 7): Integrator complex subunit 7
- INTS8 (integrator complex subunit 8): Integrator complex subunit 8
- INTS9 (integrator complex subunit 9): Integrator complex subunit 9
